Enzyme: Deleted entry
EC 2.1.1.125
Class: Transferases > Transferring one-carbon groups > Methyltransferases

Comment
  Deleted entry: histone-arginine N-methyltransferase. Now covered by EC 2.1.1.319, type I protein arginine methyltransferase, EC 2.1.1.320, type II protein arginine methyltransferase, EC 2.1.1.321, type III protein arginine methyltransferase and EC 2.1.1.322, type IV protein arginine methyltransferase

History
  EC 2.1.1.125 created 1999 (EC 2.1.1.23 created 1972, modified 1976, modified 1983, part incorporated 1999), deleted 2015
